Signalling pathways involved in the intervention effects of PZC, PZD and PZE on TIF
Novel inhibitors of the cellular renin‐angiotensin system components, poricoic acids, target Smad3 phosphorylation and Wnt/β‐catenin pathway against renal fibrosis. Ming Wang, et al. Br J Pharmacol. 2018 Jul;175(13):2689-2708. PMC6003649, F10

The signalling pathways involved in the intervention effects of PZC, PZD and PZE on TIF. The activated RAS, Wnt/β‐catenin and TGFβ1/Smad pathways in the HK‐2 cells and podocytes and the renoprotective effect of PZC, PZD and PZE.

Text mining of the figure suggests these Mus musculus genes: Ace, Agt, Tgfbr2, ras, Apc, Smad3, Ctnnb1, Smad2, Axin1, Lrp6, Lrp5
